Pathway figure: Persistent Giant Algal Virus, with a Unique Morphology, Encodes an Unprecedented Number of Genes Involved in Energy Metabolism
Paper: A Persistent Giant Algal Virus, with a Unique Morphology, Encodes an Unprecedented Number of Genes Involved in Energy Metabolism. Romain Blanc-Mathieu, et al. J Virol. 2021 Apr;95(8):e02446-20. PMC8103676, F7
Possible Homo sapiens genes, matched automatically to the figure's text: SDHA, FES, SDHD, SDHB, SDHC, ACY1

Caption: Genes in PkV RF01 predicted to encode enzymes of oxidative phosphorylation and β-oxidation pathways. (A) Gene organization in the succinate dehydrogenase-containing region. (B) Schematic representation of the canonical enzymatic complex II in the mitochondrial membrane. (C) Location of succinate dehydrogenase in the TCA cycle and electron transport chain as known in plants, and a schematic reconstruction of the PkV RF01-encoded β-oxidation metabolic pathway.
